Regulator: BAG3
Type: protein
Organism: Homo sapiens
Identifier: O95817
Protein name: BAG family molecular chaperone regulator 3

Targets:
BAG3 up-regulates the activity of HSPA8 by binding. PMID 27474740
BAG3 represses the expression of SIRT5 by transcriptional regulation (indirect). PMID 30910998